methylaspartate mutase
Rhea reaction RHEA:12857

Enzyme classification: EC 5.4.99.1, methylaspartate mutase
Equation: (2S,3S)-3-methyl-L-aspartate = L-glutamate
Left side:
- (2S,3S)-3-methyl-L-aspartate [threo-3-methyl-L-aspartate(1−)]: CHEBI:58724; formula C5H8NO4, charge -1; SMILES C[C@H](C(=O)[O-])[C@H]([NH3+])C(=O)[O-]
Right side:
- L-glutamate [L-glutamate(1−)]: CHEBI:29985; formula C5H8NO4, charge -1; SMILES [NH3+][C@@H](CCC(=O)[O-])C(=O)[O-]
Reaction SMILES (left to right): C[C@H](C(=O)[O-])[C@H]([NH3+])C(=O)[O-]>>[NH3+][C@@H](CCC(=O)[O-])C(=O)[O-]
Status: approved, chemically balanced.
Gene Ontology function: GO:0050097 methylaspartate mutase activity
Cross-references: M-CSA M0063; MetaCyc METHYLASPARTATE-MUTASE-RXN; KEGG R00262

Enzymes curated in Swiss-Prot (23 proteins, 12 organisms):
- Clostridium cochlearium: glmE, Glutamate mutase epsilon subunit (P80077; experimental; PMID:1315276, PMID:7880251); glmS, Glutamate mutase sigma subunit (P80078; experimental; PMID:7880251, PMID:8013871)
- Clostridium tetanomorphum: glmS, Glutamate mutase sigma subunit (Q05488; experimental; PMID:8051138); glmE, Glutamate mutase epsilon subunit (Q05509; experimental; PMID:8051138)
- Carboxydothermus hydrogenoformans (strain ATCC BAA-161 / DSM 6008 / Z-2901): glmS, Glutamate mutase sigma subunit (Q3AFA7; by sequence model)
- Clostridium tetani (strain Massachusetts / E88): glmS, Glutamate mutase sigma subunit (Q890S0; by sequence model)
- Desulfitobacterium hafniense (strain Y51): glmS, Glutamate mutase sigma subunit (Q24SG7; by sequence model); glmE, Glutamate mutase epsilon subunit (Q24SG9; by sequence model)
- Escherichia coli O157:H7: glmS, Glutamate mutase sigma subunit (P58620; by sequence model); glmE, Glutamate mutase epsilon subunit (Q8X987; by sequence model)
- Fusobacterium nucleatum subsp. nucleatum (strain ATCC 25586 / DSM 15643 / BCRC 10681 / CIP 101130 / JCM 8532 / KCTC 2640 / LMG 13131 / VPI 4355): glmE, Glutamate mutase epsilon subunit (Q8RHY5; by sequence model); glmS, Glutamate mutase sigma subunit (Q8RHY7; by sequence model)
- Haloarcula marismortui (strain ATCC 43049 / DSM 3752 / JCM 8966 / VKM B-1809) (Halobacterium marismortui): glmS2, Glutamate mutase sigma subunit 2 (Q5V3F0; by sequence model); glmE, Glutamate mutase epsilon subunit (Q5V466; by sequence model); glmS1, Glutamate mutase sigma subunit 1 (Q5V467; by sequence model)
- Halobacterium salinarum (strain ATCC 700922 / JCM 11081 / NRC-1) (Halobacterium halobium): glmE, Glutamate mutase epsilon subunit (Q9HN20; by sequence model); glmS, Glutamate mutase sigma subunit (Q9HN21; by sequence model)
- Shigella dysenteriae serotype 1 (strain Sd197): glmS, Glutamate mutase sigma subunit (Q32IJ3; by sequence model); glmE, Glutamate mutase epsilon subunit (Q32IJ5; by sequence model)
- Treponema denticola (strain ATCC 35405 / DSM 14222 / CIP 103919 / JCM 8153 / KCTC 15104): glmS, Glutamate mutase sigma subunit (P61191; by sequence model); glmE, Glutamate mutase epsilon subunit (Q73KI2; by sequence model)
- Yersinia enterocolitica serotype O:8 / biotype 1B (strain NCTC 13174 / 8081): glmS, Glutamate mutase sigma subunit (A1JSN5; by sequence model); glmE, Glutamate mutase epsilon subunit (A1JSN7; by sequence model)

Literature: PMID:16285720, PMID:11592143, PMID:7880251, PMID:8051138, PMID:1315276, PMID:10467146, PMID:11578922, PMID:11506551, PMID:11755393
